crotedumab
Type: antibody

Targets:
- glucagon receptor [GCGR] (antibody, antagonist, selective; pKd 9.8-10.0; human; PMID 26020795)
- glucagon receptor [Gcgr] (antibody, antagonist; pKd 10.1-10.5; mouse; PMID 26020795)
- glucagon receptor [Gcgr] (antibody, antagonist; pKd 10.8; rat; PMID 26020795)
- glucagon receptor (antibody, antagonist; pKd 9.4-10.5; monkey; PMID 26020795)